Dissecting the Hormonal Signaling Landscape in Castration-Resistant Prostate Cancer
Dissecting the Hormonal Signaling Landscape in Castration-Resistant Prostate Cancer. Fabrizio Fontana, et al. Cells. 2021 May;10(5):1133. PMC8151003, F3

Intracellular signaling pathways involved in the antitumor activity of the GnRH-R in CRPC cells. The binding of GnRH analogs (both agonists and antagonists) to locally expressed GnRH-Rs triggers the activation of the Gαi/cAMP pathway. By decreasing cAMP levels, GnRH-R ligands activate the MAPK kinase cascades (i.e., p38MAPK and JNK), deeply involved in their anticancer effects. GnRH-R analogs also trigger the activation of a PTP, an enzyme responsible for the dephosphorylation (i.e., inactivation) of growth factor receptors (RTK), thus leading to the suppression of the expression/activity of their intracellular signaling mediators (i.e., ERK1/2 and AKT). In addition, AKT inhibition also leads to the stimulation of the JNK signaling pathway, further potentiating its antitumor activity. Abbreviations: cAMP, cyclic adenosine monophosphate; p38, p38 mitogen-activated protein kinase; JNK, c-Jun N-terminal kinase; RTK, receptor tyrosine kinase; AKT, protein kinase B; ERK1/2, extracellular signal-regulated kinase 1/2.

Automatic matches of the figure's words to Homo sapiens gene names (unchecked): GNRH1, GNRH2, GNRHR, CRK, MAPK14, MAPK1, AIMP2, GRAP2, AHSA1, POLDIP2, MAPK11, MAPK12, MAPK13, MAPK8, MAPK9, MAPK10, ANGPT1, ANGPT2, ANGPT4, AREG, BDNF, CSF1, EFNA1, EFNA2, EFNA3, EFNA4, EFNA5, EGF, EREG, FGF1, FGF10, FGF16, FGF17, FGF18, FGF19, FGF2, FGF20, FGF21, FGF22, FGF23, FGF3, FGF4, FGF5, FGF6, FGF7, FGF8, FGF9, FLT3LG, HGF, IGF1, IGF2, INS, KITLG, NGF, NTF3, NTF4, PDGFA, PDGFB, PDGFC, PDGFD, PGF, TGFA, VEGFA, VEGFB, VEGFC, VEGFD, AKT1, AKT2, AKT3, MAPK3
